7-cyano-7-deazaguanine biosynthesis in Rhodopseudomonas palustris (strain TIE-1)

Class: Purine metabolism

Member: 7-cyano-7-deazaguanine synthase, gene queC (Rpal_3150), UniProt B3QKK5, EC 6.3.4.20
  7-carboxy-7-carbaguanine + NH4(+) + 2 ATP => 7-cyano-7-carbaguanine + 2 AMP + 2 diphosphate + 2 H(+) [RHEA:27982]
  7-carboxy-7-carbaguanine + ATP + H(+) => 7-carboxyadenylyl-7-carbaguanine + diphosphate [RHEA:85175]
  7-carboxyadenylyl-7-carbaguanine + NH4(+) => 7-amido-7-carbaguanine + AMP + 2 H(+) [RHEA:85179]
  7-amido-7-carbaguanine + ATP => 7-iminomethyladenylyl-7-carbaguanine + diphosphate [RHEA:85183]
  7-iminomethyladenylyl-7-carbaguanine => 7-cyano-7-carbaguanine + AMP + H(+) [RHEA:85187]
  Cofactors: Zn(2+)
  Function: Catalyzes the ATP-dependent conversion of 7-carboxy-7-deazaguanine (CDG) to 7-cyano-7-deazaguanine (preQ(0)).
  Evidence for the pathway: by sequence model
